MNXR108612: alpha-pinene-oxide lyase (ring-opening)

Reaction: alpha-Pinene-oxide (MNXM2972) = (Z)-2-methyl-5-isopropylhexa-2,5-dienal (MNXM3397)
Mass and charge balanced.
Compounds:
- alpha-Pinene-oxide (MNXM2972; keggC:C02759), C10H16O, charge 0, SMILES CC12OC1C[C@@H]1C[C@H]2C1(C)C
- (Z)-2-methyl-5-isopropylhexa-2,5-dienal (MNXM3397; chebi:17546), C10H16O, charge 0, SMILES C=C(C/C=C(/C)C=O)C(C)C
EC numbers: 5.5.1.10 (alpha-pinene-oxide decyclase)

The same reaction in each source database:
- KEGG R04040 (alpha-pinene-oxide lyase (ring-opening)): alpha-Pinene-oxide <=> (Z)-2-Methyl-5-isopropylhexa-2,5-dienal
- MetaCyc ALPHA-PINENE-OXIDE-DECYCLASE-RXN: alpha-pinene oxide = (Z)-2-methyl-5-isopropylhexa-2,5-dienal
- Rhea 16693: alpha-pinene oxide = (Z)-2-methyl-5-isopropylhexa-2,5-dienal
- ModelSEED rxn02837 (alpha-Pinene-oxide lyase (decyclizing); R04040; alpha-pinene oxide lyase; alpha-pinene-oxide decyclase; alpha-pinene-oxide lyase (decyclizing)): alpha-Pinene-oxide = cis-2-Methyl-5-isopropylhexa-2,5-dienal
